Organism: Homo sapiens

Subunits
Cullin-1 (CUL1, UniProt Q13616). Core component of multiple cullin-RING-based SCF (SKP1-CUL1-F-box protein) E3 ubiquitin-protein ligase complexes, which mediate the ubiquitination of proteins involved in cell cycle progression, signal transduction and transcription. In the SCF complex, serves as a rigid scaffold that organizes the SKP1-F-box protein and RBX1 subunits. May contribute to catalysis through positioning of the substrate and the ubiquitin-conjugating enzyme. The E3 ubiquitin-protein ligase activity of the complex is dependent on the neddylation of the cullin subunit and exchange of the substrate recognition component is mediated by TIP120A/CAND1. The functional specificity of the SCF complex depends on the F-box protein as substrate recognition component. SCF(BTRC) and SCF(FBXW11) direct ubiquitination of CTNNB1 and participate in Wnt signaling. SCF(FBXW11) directs ubiquitination of phosphorylated NFKBIA. SCF(BTRC) directs ubiquitination of NFKBIB, NFKBIE, ATF4, SMAD3, SMAD4, CDC25A, FBXO5 and probably NFKB2. SCF(SKP2) directs ubiquitination of phosphorylated CDKN1B/p27kip and is involved in regulation of G1/S transition. SCF(SKP2) directs ubiquitination of ORC1, CDT1, RBL2, ELF4, CDKN1A, RAG2, FOXO1A, and probably MYC and TAL1. SCF(FBXW7) directs ubiquitination of cyclin E, NOTCH1 released notch intracellular domain (NICD), and probably PSEN1. SCF(FBXW2) directs ubiquitination of GCM1. SCF(FBXO32) directs ubiquitination of MYOD1. SCF(FBXO7) directs ubiquitination of BIRC2 and DLGAP5. SCF(FBXO33) directs ubiquitination of YBX1. SCF(FBXO1) directs ubiquitination of BCL6 and DTL but does not seem to direct ubiquitination of TP53. SCF(BTRC) mediates the ubiquitination of NFKBIA at 'Lys-21' and 'Lys-22'; the degradation frees the associated NFKB1-RELA dimer to translocate into the nucleus and to activate transcription. SCF(CCNF) directs ubiquitination of CCP110. SCF(FBXL3) and SCF(FBXL21) direct ubiquitination of CRY1 and CRY2. SCF(FBXO9) direct ubiquitination of TTI1 and TELO2. SCF(FBXO10) directs ubiquitination of BCL2.
F-box/WD repeat-containing protein 11 (FBXW11, UniProt Q9UKB1). Substrate recognition component of a SCF (SKP1-CUL1-F-box protein) E3 ubiquitin-protein ligase complex which mediates the ubiquitination and subsequent proteasomal degradation of target proteins. Probably recognizes and binds to phosphorylated target proteins. SCF(FBXW11) mediates the ubiquitination of phosphorylated CTNNB1 and participates in Wnt signaling. SCF(FBXW11) mediates the ubiquitination of phosphorylated NFKBIA, which degradation frees the associated NFKB1 to translocate into the nucleus and to activate transcription. SCF(FBXW11) mediates the ubiquitination of IFNAR1. Involved in the oxidative stress-induced a ubiquitin-mediated decrease in RCAN1. Mediates the degradation of CDC25A induced by ionizing radiation in cells progressing through S phase and thus may function in the intra-S-phase checkpoint. Has an essential role in the control of the clock-dependent transcription via degradation of phosphorylated PER1 and phosphorylated PER2. Is target of human immunodeficiency virus type 1 (HIV-1) protein VPU to polyubiquitinate and deplete BST2 from cells and antagonize its antiviral action.
E3 ubiquitin-protein ligase RBX1 (RBX1, UniProt P62877), EC 6.3.2.-. E3 ubiquitin ligase component of multiple cullin-RING-based E3 ubiquitin-protein ligase complexes which mediate the ubiquitination and subsequent proteasomal degradation of target proteins, including proteins involved in cell cycle progression, signal transduction, transcription and transcription-coupled nucleotide excision repair. The functional specificity of the E3 ubiquitin-protein ligase complexes depends on the variable substrate recognition components. As a component of the CSA complex promotes the ubiquitination of ERCC6 resulting in proteasomal degradation. Through the RING-type zinc finger, seems to recruit the E2 ubiquitination enzyme, like CDC34, to the complex and brings it into close proximity to the substrate. Probably also stimulates CDC34 autoubiquitination. May be required for histone H3 and histone H4 ubiquitination in response to ultraviolet and for subsequent DNA repair. Promotes the neddylation of CUL1, CUL2, CUL4 and CUL4 via its interaction with UBE2M. Involved in the ubiquitination of KEAP1, ENC1 and KLHL41. In concert with ATF2 and CUL3, promotes degradation of KAT5 thereby attenuating its ability to acetylate and activate ATM.
S-phase kinase-associated protein 1 (SKP1, UniProt P63208). Essential component of the SCF (SKP1-CUL1-F-box protein) ubiquitin ligase complex, which mediates the ubiquitination of proteins involved in cell cycle progression, signal transduction and transcription. In the SCF complex, serves as an adapter that links the F-box protein to CUL1. The functional specificity of the SCF complex depends on the F-box protein as substrate recognition component. SCF(BTRC) and SCF(FBXW11) direct ubiquitination of CTNNB1 and participate in Wnt signaling. SCF(FBXW11) directs ubiquitination of phosphorylated NFKBIA. SCF(BTRC) directs ubiquitination of NFKBIB, NFKBIE, ATF4, SMAD3, SMAD4, CDC25A, FBXO5 and probably NFKB2. SCF(SKP2) directs ubiquitination of phosphorylated CDKN1B/p27kip and is involved in regulation of G1/S transition. SCF(SKP2) directs ubiquitination of ORC1, CDT1, RBL2, ELF4, CDKN1A, RAG2, FOXO1A, and probably MYC and TAL1. SCF(FBXW7) directs ubiquitination of cyclin E, NOTCH1 released notch intracellular domain (NICD), and probably PSEN1. SCF(FBXW2) directs ubiquitination of GCM1. SCF(FBXO32) directs ubiquitination of MYOD1. SCF(FBXO7) directs ubiquitination of BIRC2 and DLGAP5. SCF(FBXO33) directs ubiquitination of YBX1. SCF(FBXO11) directs ubiquitination of BCL6 and DTL but does not seem to direct ubiquitination of TP53. SCF(BTRC) mediates the ubiquitination of NFKBIA at 'Lys-21' and 'Lys-22'; the degradation frees the associated NFKB1-RELA dimer to translocate into the nucleus and to activate transcription. SCF(CCNF) directs ubiquitination of CCP110. SCF(FBXL3) and SCF(FBXL21) direct ubiquitination of CRY1 and CRY2. SCF(FBXO9) direct ubiquitination of TTI1 and TELO2. SCF(FBXO10) direct ubiquitination of BCL2.

Enzyme or complex: Ubiquitin E3 ligase (FBXW11, SKP1A, CUL1, RBX1)